SEED subsystem: Terminal cytochrome oxidases

Overview:
In many bacteria, there is more than one terminal respiratory oxidase (for a recent review, see J. Bacteriol..2001; 183: 6151-6498). The best-characterized terminal oxidases are those that are homologous to the aa3-type cytochrome c oxidases of mitochondria. Almost all cyanobacteria, even those that are obligate photoautotrophs, contain membrane-bound enzymes capable of the oxidation of cytochrome c .
Terminal respiratory oxidases with sequence similarity to the cytochrome bd quinol oxidase, which is found in bacteria, have also been identified in cyanobacteria (Anabaena website http://www.kazusa.or.jp /cyano/anabaena/). In Synechocystis sp. strain PCC 6803, there are three terminal respiratory oxidases, two homologous of the cytochrome c oxidase of mitochondria and one putative quinol oxidase homologous to Escherichia coli cytochrome bd.
The respiratory chain in cyanobacteria is intimately linked to photosynthetic electron transport , and the only electron transport components not directly involved in photosynthesis are the terminal respiratory oxidases, which act as the terminal acceptors of the electron transport chains and are therefore the key enzymes of cyanobacterial respiration.
CydDC exports cysteine, crucial for redox homeostasis in the periplasm. Cysteine is exported from the Escherichia coli cytoplasm by CydDC, an ATP-binding cassette-type transporter required for cytochrome assembly.Pittman et al,J Biol Chem. 2002 Dec 20;277(51):49841-9. In Gram+ organisms it should not be required for bd cytochrome expression but they still exist. Function?? In a B. subtilis strain with cydABCD deleted, synthesis of cytochrome bd can be restored when the four genes are supplied on a plasmid. Overexpression of cydAB alone does not allow cytochrome bd to be produced even in a CydD mutant strain.

Variant code:
1-Cytochrome bd or bd2 (1-4, 14 and 15)
4-Cytochrome bd and Cytochrome O
5-Cytochrome bd2 (?) and Cytochrome O
6-Cytochrome O only
7-Cytochrome bd (bd2) and AA3
2-Cytochrome bd2 only (no C and D proteins)
8-CYt bd2 (?) and AA3
After '.'-variations of subunit presence

General graphical overview of Respiratory subsystems
:http://brucella.uchicago.edu/SubsystemForum/showthread.php?t=95

Winstedt et al, http://jb.asm.org/cgi/content/full/180/24/6571?view=long&pmid=9852001

Genes: qoxA,B,C in B.s., Staph.

cydA,B,C,D in B.s